RHEA:14801: phosphoglycerate kinase (part 3 of 3)

Enzyme classification: EC 2.7.2.3, phosphoglycerate kinase
Equation: (2R)-3-phosphoglycerate + ATP = (2R)-3-phospho-glyceroyl phosphate + ADP
Left side:
- (2R)-3-phosphoglycerate [3-phosphonato-D-glycerate(3−)]: CHEBI:58272; formula C3H4O7P, charge -3; SMILES O=C([O-])[C@H](O)COP(=O)([O-])[O-]
- ATP [ATP(4−)]: CHEBI:30616; formula C10H12N5O13P3, charge -4; SMILES Nc1ncnc2c1ncn2[C@@H]1O[C@H](COP(=O)([O-])OP(=O)([O-])OP(=O)([O-])[O-])[C@@H](O)[C@H]1O
Right side:
- (2R)-3-phospho-glyceroyl phosphate [3-phosphonato-D-glyceroyl phosphate(4−)]: CHEBI:57604; formula C3H4O10P2, charge -4; SMILES O=C(OP(=O)([O-])[O-])[C@H](O)COP(=O)([O-])[O-]
- ADP [ADP(3−)]: CHEBI:456216; formula C10H12N5O10P2, charge -3; SMILES Nc1ncnc2c1ncn2[C@@H]1O[C@H](COP(=O)([O-])OP(=O)([O-])[O-])[C@@H](O)[C@H]1O
Reaction SMILES (left to right): O=C([O-])[C@H](O)COP(=O)([O-])[O-].NC1=NC=NC2=C1N=CN2[C@@H]1O[C@H](COP(=O)([O-])OP(=O)([O-])OP(=O)([O-])[O-])[C@@H](O)[C@H]1O>>O=C(OP(=O)([O-])[O-])[C@H](O)COP(=O)([O-])[O-].NC1=NC=NC2=C1N=CN2[C@@H]1O[C@H](COP(=O)([O-])OP(=O)([O-])[O-])[C@@H](O)[C@H]1O
Status: approved, chemically balanced.
Gene Ontology function: GO:0004618 phosphoglycerate kinase activity
Cross-references: Reactome R-HSA-70486.7; M-CSA M0040; Reactome R-HSA-71850.7; EcoCyc PHOSGLYPHOS-RXN; MetaCyc PHOSGLYPHOS-RXN; KEGG R01512

- Pseudomonas entomophila (strain DSM 28517 / CCUG 61470 / CECT 7985 / L48): pgk, Phosphoglycerate kinase (Q1I3Y0; by sequence model)
- Pseudomonas fluorescens (strain ATCC BAA-477 / NRRL B-23932 / Pf-5): pgk, Phosphoglycerate kinase (Q4K4J1; by sequence model)
- Pseudomonas fluorescens (strain Pf0-1): pgk, Phosphoglycerate kinase (Q3K5F2; by sequence model)
- Pseudomonas fluorescens (strain SBW25): pgk, Phosphoglycerate kinase (C3K3F1; by sequence model)
- Pseudomonas paraeruginosa (strain DSM 24068 / PA7) (Pseudomonas aeruginosa (strain PA7)): pgk, Phosphoglycerate kinase (A6UZ15; by sequence model)
- Pseudomonas putida (strain ATCC 47054 / DSM 6125 / CFBP 8728 / NCIMB 11950 / KT2440): pgk, Phosphoglycerate kinase (Q88D64; by sequence model)
- Pseudomonas putida (strain ATCC 700007 / DSM 6899 / JCM 31910 / BCRC 17059 / LMG 24140 / F1): pgk, Phosphoglycerate kinase (A5W9Z6; by sequence model)
- Pseudomonas putida (strain GB-1): pgk, Phosphoglycerate kinase (B0KLY7; by sequence model)
- Pseudomonas putida (strain W619): pgk, Phosphoglycerate kinase (B1J302; by sequence model)
- Pseudomonas savastanoi pv. phaseolicola (strain 1448A / Race 6) (Pseudomonas syringae pv. phaseolicola (strain 1448A / Race 6)): pgk, Phosphoglycerate kinase (Q48CH7; by sequence model)
- Pseudomonas syringae pv. syringae (strain B728a): pgk, Phosphoglycerate kinase (Q4ZM05; by sequence model)
- Pseudomonas syringae pv. tomato (strain ATCC BAA-871 / DC3000): pgk, Phosphoglycerate kinase (Q88AK3; by sequence model)
- Pseudothermotoga lettingae (strain ATCC BAA-301 / DSM 14385 / NBRC 107922 / TMO) (Thermotoga lettingae): pgk, Phosphoglycerate kinase (A8F5X9; by sequence model)
- Pseudotsuga menziesii (Douglas-fir) (Abies menziesii): Phosphoglycerate kinase (P85949; by similarity)
- Psychrobacter cryohalolentis (strain ATCC BAA-1226 / DSM 17306 / VKM B-2378 / K5): pgk, Phosphoglycerate kinase (Q1QCY9; by sequence model)
- Psychrobacter sp. (strain PRwf-1): pgk, Phosphoglycerate kinase (A5WFD0; by sequence model)
- Pyrobaculum aerophilum (strain ATCC 51768 / DSM 7523 / JCM 9630 / CIP 104966 / NBRC 100827 / IM2): pgk, Phosphoglycerate kinase (Q8ZWK6; by sequence model)
- Pyrococcus abyssi (strain GE5 / Orsay): pgk, Phosphoglycerate kinase (Q9UZW0)
- Pyrococcus furiosus (strain ATCC 43587 / DSM 3638 / JCM 8422 / Vc1): pgk, Phosphoglycerate kinase (P61883)
- Pyrococcus horikoshii (strain ATCC 700860 / DSM 12428 / JCM 9974 / NBRC 100139 / OT-3): pgk, Phosphoglycerate kinase (O58965)
- Pyrococcus woesei: pgk, Phosphoglycerate kinase (P61884)
- Ralstonia nicotianae (strain ATCC BAA-1114 / GMI1000) (Ralstonia solanacearum): pgk, Phosphoglycerate kinase (Q8Y1W6; by sequence model)
- Rattus norvegicus (Rat): Pgk1, Phosphoglycerate kinase 1 (P16617; physiological direction left-to-right and right-to-left; by similarity)
- Renibacterium salmoninarum (strain ATCC 33209 / DSM 20767 / JCM 11484 / NBRC 15589 / NCIMB 2235): pgk, Phosphoglycerate kinase (A9WT63; by sequence model)
- Rhizobium johnstonii (strain DSM 114642 / LMG 32736 / 3841) (Rhizobium leguminosarum bv. viciae): pgk, Phosphoglycerate kinase (Q1MC31; by sequence model)
- Rhizobium leguminosarum bv. trifolii (strain WSM2304): pgk, Phosphoglycerate kinase (B5ZPA0; by sequence model)
- Rhizobium meliloti (strain 1021) (Ensifer meliloti) (Sinorhizobium meliloti): pgk, Phosphoglycerate kinase (Q92M79; by sequence model)
- Rhizopus niveus: PGK1, Phosphoglycerate kinase 1 (P29405; by similarity); PGK2, Phosphoglycerate kinase 2 (P29406; by similarity)
- Rhizorhabdus wittichii (strain DSM 6014 / CCUG 31198 / JCM 15750 / NBRC 105917 / EY 4224 / RW1) (Sphingomonas wittichii): pgk, Phosphoglycerate kinase (A5V9J6; by sequence model)
- Rhodococcus erythropolis (strain PR4 / NBRC 100887): pgk, Phosphoglycerate kinase (C0ZZF3; by sequence model)
- Rhodococcus jostii (strain RHA1): pgk, Phosphoglycerate kinase (Q0S0J4; by sequence model)
- Rhodococcus opacus (strain B4): pgk, Phosphoglycerate kinase (C1B4L7; by sequence model)
- Rhodopirellula baltica (strain DSM 10527 / NCIMB 13988 / SH1): pgk, Phosphoglycerate kinase (Q7UEX1; by sequence model)
- Rhodopseudomonas palustris (strain ATCC BAA-98 / CGA009): pgk, Phosphoglycerate kinase (P62419; by sequence model)
- Rhodospirillum centenum (strain ATCC 51521 / SW): pgk, Phosphoglycerate kinase (B6IWR7; by sequence model)
- Rippkaea orientalis (strain PCC 8801 / RF-1) (Cyanothece sp. (strain PCC 8801)): pgk, Phosphoglycerate kinase (B7JVE4; by sequence model)
- Roseiflexus castenholzii (strain DSM 13941 / HLO8): pgk, Phosphoglycerate kinase (A7NKY6; by sequence model)
- Roseiflexus sp. (strain RS-1): pgk, Phosphoglycerate kinase (A5UTB6; by sequence model)
- Roseobacter denitrificans (strain ATCC 33942 / OCh 114) (Erythrobacter sp. (strain OCh 114)) (Roseobacter denitrificans): pgk, Phosphoglycerate kinase (Q164R7; by sequence model)
- Rubrobacter xylanophilus (strain DSM 9941 / JCM 11954 / NBRC 16129 / PRD-1): pgk, Phosphoglycerate kinase (Q1AUH7; by sequence model)
- Ruegeria pomeroyi (strain ATCC 700808 / DSM 15171 / DSS-3) (Silicibacter pomeroyi): pgk, Phosphoglycerate kinase (Q5LR94; by sequence model)
- Ruegeria sp. (strain TM1040) (Silicibacter sp.): pgk, Phosphoglycerate kinase (Q1GHP9; by sequence model)
- Ruthia magnifica subsp. Calyptogena magnifica: pgk, Phosphoglycerate kinase (A1AVA8; by sequence model)
- Saccharolobus solfataricus (strain ATCC 35092 / DSM 1617 / JCM 11322 / P2) (Sulfolobus solfataricus): pgk, Phosphoglycerate kinase (P50317)
- Saccharomyces cerevisiae (strain ATCC 204508 / S288c) (Baker's yeast): PGK1, Phosphoglycerate kinase (P00560; curator inference; PMID:6254992)
- Saccharopolyspora erythraea (strain ATCC 11635 / DSM 40517 / JCM 4748 / NBRC 13426 / NCIMB 8594 / NRRL 2338): pgk, Phosphoglycerate kinase (A4FBM5; by sequence model)
- Salinibacter ruber (strain DSM 13855 / M31): pgk, Phosphoglycerate kinase (Q2S3A7; by sequence model)
- Salinispora arenicola (strain CNS-205): pgk, Phosphoglycerate kinase (A8LW18; by sequence model)
- Salinispora tropica (strain ATCC BAA-916 / DSM 44818 / JCM 13857 / NBRC 105044 / CNB-440): pgk, Phosphoglycerate kinase (A4XDR3; by sequence model)
- Salmonella agona (strain SL483): pgk, Phosphoglycerate kinase (B5F5J4; by sequence model)
- Salmonella arizonae (strain ATCC BAA-731 / CDC346-86 / RSK2980): pgk, Phosphoglycerate kinase (A9MRF1; by sequence model)
- Salmonella choleraesuis (strain SC-B67): pgk, Phosphoglycerate kinase (Q57K45; by sequence model)
- Salmonella dublin (strain CT_02021853): pgk, Phosphoglycerate kinase (B5FUI2; by sequence model)
- Salmonella enteritidis PT4 (strain P125109): pgk, Phosphoglycerate kinase (B5QXJ6; by sequence model)
- Salmonella gallinarum (strain 287/91 / NCTC 13346): pgk, Phosphoglycerate kinase (B5RE30; by sequence model)
- Salmonella heidelberg (strain SL476): pgk, Phosphoglycerate kinase (B4THF3; by sequence model)
- Salmonella newport (strain SL254): pgk, Phosphoglycerate kinase (B4T5H1; by sequence model)
- Salmonella paratyphi A (strain AKU_12601): pgk, Phosphoglycerate kinase (B5BFN4; by sequence model)
- Salmonella paratyphi A (strain ATCC 9150 / SARB42): pgk, Phosphoglycerate kinase (Q5PJI6; by sequence model)
- Salmonella paratyphi B (strain ATCC BAA-1250 / SPB7): pgk, Phosphoglycerate kinase (A9N3Q5; by sequence model)
- Salmonella schwarzengrund (strain CVM19633): pgk, Phosphoglycerate kinase (B4TV38; by sequence model)
- Salmonella typhi: pgk, Phosphoglycerate kinase (P65703)
- Salmonella typhimurium (strain LT2 / SGSC1412 / ATCC 700720): pgk, Phosphoglycerate kinase (P65702)
- Scenedesmus fuscus (Green alga) (Chlorella fusca): Phosphoglycerate kinase, chloroplastic (P36232; by similarity)
- Schizosaccharomyces pombe (strain 972 / ATCC 24843) (Fission yeast): pgk1, Phosphoglycerate kinase (O60101; by similarity)
- Serratia proteamaculans (strain 568): pgk, Phosphoglycerate kinase (A8GIV0; by sequence model)
- Shewanella baltica (strain OS155 / ATCC BAA-1091): pgk, Phosphoglycerate kinase (A3D0U1; by sequence model)
- Shewanella baltica (strain OS185): pgk, Phosphoglycerate kinase (A6WS76; by sequence model)
- Shewanella baltica (strain OS195): pgk, Phosphoglycerate kinase (A9L1M3; by sequence model)
- Shewanella baltica (strain OS223): pgk, Phosphoglycerate kinase (B8E5U4; by sequence model)
- Shewanella denitrificans (strain OS217 / ATCC BAA-1090 / DSM 15013): pgk, Phosphoglycerate kinase (Q12QA3; by sequence model)
- Shewanella frigidimarina (strain NCIMB 400): pgk, Phosphoglycerate kinase (Q087Q6; by sequence model)
- Shewanella halifaxensis (strain HAW-EB4): pgk, Phosphoglycerate kinase (B0TUC1; by sequence model)
- Shewanella loihica (strain ATCC BAA-1088 / PV-4): pgk, Phosphoglycerate kinase (A3QAX8; by sequence model)
- Shewanella oneidensis (strain ATCC 700550 / JCM 31522 / CIP 106686 / LMG 19005 / NCIMB 14063 / MR-1): pgk, Phosphoglycerate kinase (Q8EIB1; by sequence model)
- Shewanella pealeana (strain ATCC 700345 / ANG-SQ1): pgk, Phosphoglycerate kinase (A8H0N0; by sequence model)
- Shewanella piezotolerans (strain WP3 / JCM 13877): pgk, Phosphoglycerate kinase (B8CU40; by sequence model)
- Shewanella putrefaciens (strain CN-32 / ATCC BAA-453): pgk, Phosphoglycerate kinase (A4Y3S0; by sequence model)
- Shewanella sediminis (strain HAW-EB3): pgk, Phosphoglycerate kinase (A8FRL4; by sequence model)
- Shewanella sp. (strain ANA-3): pgk, Phosphoglycerate kinase (A0L0K6; by sequence model)
- Shewanella sp. (strain MR-4): pgk, Phosphoglycerate kinase (Q0HM62; by sequence model)
- Shewanella sp. (strain MR-7): pgk, Phosphoglycerate kinase (Q0HRM4; by sequence model)
- Shewanella sp. (strain W3-18-1): pgk, Phosphoglycerate kinase (A1RN68; by sequence model)
- Shewanella woodyi (strain ATCC 51908 / MS32): pgk, Phosphoglycerate kinase (B1KF21; by sequence model)
- Shigella boydii serotype 4 (strain Sb227): pgk, Phosphoglycerate kinase (Q31WI5; by sequence model)
- Shigella dysenteriae serotype 1 (strain Sd197): pgk, Phosphoglycerate kinase (Q32BY6; by sequence model)
- Shigella flexneri: pgk, Phosphoglycerate kinase (P0A7A1)
- Shigella flexneri serotype 5b (strain 8401): pgk, Phosphoglycerate kinase (Q0T0X4; by sequence model)
- Shigella sonnei (strain Ss046): pgk, Phosphoglycerate kinase (Q3YXU6; by sequence model)
- Shouchella clausii (strain KSM-K16) (Alkalihalobacillus clausii): pgk, Phosphoglycerate kinase (Q5WDK6; by sequence model)
- Sinorhizobium fredii (strain NBRC 101917 / NGR234): pgk, Phosphoglycerate kinase (C3MIJ2; by sequence model)
- Sinorhizobium medicae (strain WSM419) (Ensifer medicae): pgk, Phosphoglycerate kinase (A6UCV3; by sequence model)
- Sodalis glossinidius (strain morsitans): pgk, Phosphoglycerate kinase (Q2NRD5; by sequence model)
- Solibacter usitatus (strain Ellin6076): pgk, Phosphoglycerate kinase (Q01Y83; by sequence model)
- Sphingopyxis alaskensis (strain DSM 13593 / LMG 18877 / RB2256) (Sphingomonas alaskensis): pgk, Phosphoglycerate kinase (Q1GTJ0; by sequence model)
- Spinacia oleracea (Spinach): Phosphoglycerate kinase, chloroplastic (P29409; by similarity)
- Spiroplasma citri: pgk, Phosphoglycerate kinase (Q7WTU1; by sequence model)
- Staphylococcus aureus: pgk, Phosphoglycerate kinase (P68820)
- Staphylococcus aureus (strain COL): pgk, Phosphoglycerate kinase (Q5HHP4; by sequence model)
- Staphylococcus aureus (strain JH1): pgk, Phosphoglycerate kinase (A6TZQ2; by sequence model)
- Staphylococcus aureus (strain JH9): pgk, Phosphoglycerate kinase (A5IQX7; by sequence model)
- Staphylococcus aureus (strain MRSA252): pgk, Phosphoglycerate kinase (Q6GIL7; by sequence model)
- Staphylococcus aureus (strain MSSA476): pgk, Phosphoglycerate kinase (Q6GB57; by sequence model)
- Staphylococcus aureus (strain MW2): pgk, Phosphoglycerate kinase (P68821)
- Staphylococcus aureus (strain Mu3 / ATCC 700698): pgk, Phosphoglycerate kinase (A7WZS6; by sequence model)
- Staphylococcus aureus (strain Mu50 / ATCC 700699): pgk, Phosphoglycerate kinase (P68819)
- Staphylococcus aureus (strain N315): pgk, Phosphoglycerate kinase (P99135)
- Staphylococcus aureus (strain NCTC 8325 / PS 47): pgk, Phosphoglycerate kinase (Q2G031; by sequence model)
- Staphylococcus aureus (strain Newman): pgk, Phosphoglycerate kinase (A6QF82; by sequence model)
- Staphylococcus aureus (strain USA300 / TCH1516): pgk, Phosphoglycerate kinase (A8Z1A1; by sequence model)
- Staphylococcus aureus (strain USA300): pgk, Phosphoglycerate kinase (Q2FIM0; by sequence model)
- Staphylococcus aureus (strain bovine RF122 / ET3-1): pgk, Phosphoglycerate kinase (Q2YSF1; by sequence model)
- Staphylococcus carnosus (strain TM300): pgk, Phosphoglycerate kinase (B9DJJ6; by sequence model)
- Staphylococcus epidermidis (strain ATCC 12228 / FDA PCI 1200): pgk, Phosphoglycerate kinase (Q8CTD6; by sequence model)
- Staphylococcus epidermidis (strain ATCC 35984 / DSM 28319 / BCRC 17069 / CCUG 31568 / BM 3577 / RP62A): pgk, Phosphoglycerate kinase (Q5HQV3; by sequence model)
- Staphylococcus haemolyticus (strain JCSC1435): pgk, Phosphoglycerate kinase (Q4L4K4; by sequence model)
- Staphylococcus saprophyticus subsp. saprophyticus (strain ATCC 15305 / DSM 20229 / NCIMB 8711 / NCTC 7292 / S-41): pgk, Phosphoglycerate kinase (Q49W00; by sequence model)
- Stenotrophomonas maltophilia (strain K279a): pgk, Phosphoglycerate kinase (B2FSF3; by sequence model)
- Stenotrophomonas maltophilia (strain R551-3): pgk, Phosphoglycerate kinase (B4STV2; by sequence model)
- Sterkiella nova (Ciliate) (Oxytricha nova): PGK, Phosphoglycerate kinase (O02609; by similarity)
- Streptococcus agalactiae serotype III (strain NEM316): pgk, Phosphoglycerate kinase (Q8E3F0; by sequence model)
- Streptococcus agalactiae serotype Ia (strain ATCC 27591 / A909 / CDC SS700): pgk, Phosphoglycerate kinase (Q3JZB8; by sequence model)
- Streptococcus agalactiae serotype V (strain ATCC BAA-611 / 2603 V/R): pgk, Phosphoglycerate kinase (Q8DXT0; by sequence model)
- Streptococcus equi subsp. equi (strain 4047): pgk, Phosphoglycerate kinase (C0M940; by sequence model)
- Streptococcus equi subsp. zooepidemicus (strain H70): pgk, Phosphoglycerate kinase (C0MF22; by sequence model)
- Streptococcus equi subsp. zooepidemicus (strain MGCS10565): pgk, Phosphoglycerate kinase (B4U0W3; by sequence model)
- Streptococcus gordonii (strain Challis / ATCC 35105 / BCRC 15272 / CH1 / DL1 / V288): pgk, Phosphoglycerate kinase (A8AUR9; by sequence model)
- Streptococcus mutans serotype c (strain ATCC 700610 / UA159): pgk, Phosphoglycerate kinase (Q8DVV2; by sequence model)
- Streptococcus pneumoniae (strain 70585): pgk, Phosphoglycerate kinase (C1C5M3; by sequence model)
- Streptococcus pneumoniae (strain ATCC 700669 / Spain 23F-1): pgk, Phosphoglycerate kinase (B8ZLX5; by sequence model)
- Streptococcus pneumoniae (strain ATCC BAA-255 / R6): pgk, Phosphoglycerate kinase (Q8DQX8; by sequence model)
- Streptococcus pneumoniae (strain CGSP14): pgk, Phosphoglycerate kinase (B2IMA2; by sequence model)
- Streptococcus pneumoniae (strain Hungary19A-6): pgk, Phosphoglycerate kinase (B1IA36; by sequence model)
- Streptococcus pneumoniae (strain JJA): pgk, Phosphoglycerate kinase (C1CCP3; by sequence model)
- Streptococcus pneumoniae (strain P1031): pgk, Phosphoglycerate kinase (C1CIZ1; by sequence model)
- Streptococcus pneumoniae (strain Taiwan19F-14): pgk, Phosphoglycerate kinase (C1CQ04; by sequence model)
- Streptococcus pneumoniae serotype 19F (strain G54): pgk, Phosphoglycerate kinase (B5E1U9; by sequence model)
- Streptococcus pneumoniae serotype 2 (strain D39 / NCTC 7466): pgk, Phosphoglycerate kinase (Q04LZ5; by sequence model)
- Streptococcus pneumoniae serotype 4 (strain ATCC BAA-334 / TIGR4): pgk, Phosphoglycerate kinase (Q97S89; by sequence model)
- Streptococcus pyogenes serotype M1: pgk, Phosphoglycerate kinase (P68897)
- Streptococcus pyogenes serotype M12 (strain MGAS2096): pgk, Phosphoglycerate kinase (Q1J9Y4; by sequence model)
- Streptococcus pyogenes serotype M12 (strain MGAS9429): pgk, Phosphoglycerate kinase (Q1JK32; by sequence model)
- Streptococcus pyogenes serotype M18 (strain MGAS8232): pgk, Phosphoglycerate kinase (Q8NZG3; by sequence model)
- Streptococcus pyogenes serotype M28 (strain MGAS6180): pgk, Phosphoglycerate kinase (Q48RF9; by sequence model)
- Streptococcus pyogenes serotype M3 (strain ATCC BAA-595 / MGAS315): pgk, Phosphoglycerate kinase (P0DD04; by sequence model)
- Streptococcus pyogenes serotype M3 (strain SSI-1): pgk, Phosphoglycerate kinase (P0DD05; by sequence model)
- Streptococcus pyogenes serotype M4 (strain MGAS10750): pgk, Phosphoglycerate kinase (Q1J4X9; by sequence model)
- Streptococcus pyogenes serotype M49 (strain NZ131): pgk, Phosphoglycerate kinase (B5XIF1; by sequence model)
- Streptococcus pyogenes serotype M5 (strain Manfredo): pgk, Phosphoglycerate kinase (A2RCM1; by sequence model)
- Streptococcus pyogenes serotype M6 (strain ATCC BAA-946 / MGAS10394): pgk, Phosphoglycerate kinase (Q5XA18)
- Streptococcus sanguinis (strain SK36): pgk, Phosphoglycerate kinase (A3CKQ4; by sequence model)
- Streptococcus suis (strain 05ZYH33): pgk, Phosphoglycerate kinase (A4VSN8; by sequence model)
- Streptococcus suis (strain 98HAH33): pgk, Phosphoglycerate kinase (A4VYY1; by sequence model)
- Streptococcus thermophilus (strain ATCC BAA-250 / LMG 18311): pgk, Phosphoglycerate kinase (Q8VVB6; by sequence model)
- Streptococcus thermophilus (strain ATCC BAA-491 / LMD-9): pgk, Phosphoglycerate kinase (Q03IS8; by sequence model)
- Streptococcus thermophilus (strain CNRZ 1066): pgk, Phosphoglycerate kinase (Q5LY23; by sequence model)
- Streptococcus uberis (strain ATCC BAA-854 / 0140J): pgk, Phosphoglycerate kinase (B9DVS0; by sequence model)
- Streptomyces avermitilis (strain ATCC 31267 / DSM 46492 / JCM 5070 / NBRC 14893 / NCIMB 12804 / NRRL 8165 / MA-4680): pgk, Phosphoglycerate kinase (Q829W2; by sequence model)
- Streptomyces coelicolor (strain ATCC BAA-471 / A3(2) / M145): pgk, Phosphoglycerate kinase (Q9Z519)
- Streptomyces griseus subsp. griseus (strain JCM 4626 / CBS 651.72 / NBRC 13350 / KCC S-0626 / ISP 5235): pgk, Phosphoglycerate kinase (B1W0Z3; by sequence model)
- Sulfolobus acidocaldarius (strain ATCC 33909 / DSM 639 / JCM 8929 / NBRC 15157 / NCIMB 11770): pgk, Phosphoglycerate kinase (Q4J939; by sequence model)
- Sulfurimonas denitrificans (strain ATCC 33889 / DSM 1251) (Thiomicrospira denitrificans (strain ATCC 33889 / DSM 1251)): pgk, Phosphoglycerate kinase (Q30PQ4; by sequence model)
- Sulfurisphaera tokodaii (strain DSM 16993 / JCM 10545 / NBRC 100140 / 7) (Sulfolobus tokodaii): pgk, Phosphoglycerate kinase (Q971K1; by sequence model)
- Sus scrofa (Pig): PGK2, Phosphoglycerate kinase 2 (Q6RI85; physiological direction left-to-right and right-to-left; by similarity); PGK1, Phosphoglycerate kinase 1 (Q7SIB7; physiological direction left-to-right and right-to-left; by similarity)
- Symbiobacterium thermophilum (strain DSM 24528 / JCM 14929 / IAM 14863 / T): pgk, Phosphoglycerate kinase (Q67SW6; by sequence model)
- Synechococcus elongatus (strain ATCC 33912 / PCC 7942 / FACHB-805) (Anacystis nidulans R2): pgk, Phosphoglycerate kinase (Q31P73; by sequence model)
- Synechococcus sp. (strain ATCC 27144 / PCC 6301 / SAUG 1402/1) (Anacystis nidulans): pgk, Phosphoglycerate kinase (Q5N4Z6; by sequence model)
- Synechococcus sp. (strain CC9311): pgk, Phosphoglycerate kinase (Q0I6M5; by sequence model)
- Synechococcus sp. (strain CC9605): pgk, Phosphoglycerate kinase (Q3AGU1; by sequence model)
- Synechococcus sp. (strain CC9902): pgk, Phosphoglycerate kinase (Q3AVX6; by sequence model)
- Synechococcus sp. (strain JA-2-3B'a(2-13)) (Cyanobacteria bacterium Yellowstone B-Prime): pgk, Phosphoglycerate kinase (Q2JKX6; by sequence model)
- Synechococcus sp. (strain JA-3-3Ab) (Cyanobacteria bacterium Yellowstone A-Prime): pgk, Phosphoglycerate kinase (Q2JXF0; by sequence model)
- Synechococcus sp. (strain RCC307): pgk, Phosphoglycerate kinase (A5GW73; by sequence model)
- Synechococcus sp. (strain WH7803): pgk, Phosphoglycerate kinase (A5GPB2; by sequence model)
- Synechocystis sp. (strain ATCC 27184 / PCC 6803 / Kazusa): pgk, Phosphoglycerate kinase (P74421)
- Syntrophobacter fumaroxidans (strain DSM 10017 / MPOB): pgk, Phosphoglycerate kinase (A0LJZ1; by sequence model)
- Teredinibacter turnerae (strain ATCC 39867 / T7901): pgk, Phosphoglycerate kinase (C5BTP7; by sequence model)
- Tetrahymena pyriformis: PGK, Phosphoglycerate kinase (O00871; by similarity)
- Tetrahymena thermophila: PGK, Phosphoglycerate kinase (P50313; by similarity)
- Thermococcus kodakarensis (strain ATCC BAA-918 / JCM 12380 / KOD1) (Pyrococcus kodakaraensis (strain KOD1)): pgk, Phosphoglycerate kinase (Q5JIG7; by sequence model)
- Thermococcus onnurineus (strain NA1): pgk, Phosphoglycerate kinase (B6YWL5; by sequence model)
- Thermococcus sibiricus (strain DSM 12597 / MM 739): pgk, Phosphoglycerate kinase (C6A0Y7; by sequence model)
- Thermomicrobium roseum (strain ATCC 27502 / DSM 5159 / P-2): pgk, Phosphoglycerate kinase (B9KZ66; by sequence model)
- Thermoplasma acidophilum (strain ATCC 25905 / DSM 1728 / JCM 9062 / NBRC 15155 / AMRC-C165): pgk, Phosphoglycerate kinase (Q9HJ95)
- Thermoplasma volcanium (strain ATCC 51530 / DSM 4299 / JCM 9571 / NBRC 15438 / GSS1): pgk, Phosphoglycerate kinase (Q97BC6; by sequence model)
- Thermosipho africanus (strain TCF52B): pgk, Phosphoglycerate kinase (B7IDG7; by sequence model)
- Thermosipho melanesiensis (strain DSM 12029 / CIP 104789 / BI429): pgk, Phosphoglycerate kinase (A6LMG3; by sequence model)
- Thermosynechococcus vestitus (strain NIES-2133 / IAM M-273 / BP-1): pgk, Phosphoglycerate kinase (Q8DGP7; by sequence model)
- Thermotoga maritima (strain ATCC 43589 / DSM 3109 / JCM 10099 / NBRC 100826 / MSB8): pgk/tpi, Bifunctional PGK/TIM (P36204)
- Thermotoga petrophila (strain ATCC BAA-488 / DSM 13995 / JCM 10881 / RKU-1): pgk, Phosphoglycerate kinase (A5IJ98; by sequence model)
- Thermotoga sp. (strain RQ2): pgk, Phosphoglycerate kinase (B1L8B8; by sequence model)
- Thermus thermophilus (strain ATCC 27634 / DSM 579 / HB8): pgk, Phosphoglycerate kinase (P09403)
- Thermus thermophilus (strain ATCC BAA-163 / DSM 7039 / HB27): pgk, Phosphoglycerate kinase (P62420; by sequence model)
- Thioalkalivibrio sulfidiphilus (strain HL-EbGR7): pgk, Phosphoglycerate kinase (B8GP44; by sequence model)
- Thiobacillus denitrificans (strain ATCC 25259 / T1): pgk, Phosphoglycerate kinase (Q3SMD2; by sequence model)
- Tolumonas auensis (strain DSM 9187 / NBRC 110442 / TA 4): pgk, Phosphoglycerate kinase (C4LE53; by sequence model)
- Treponema denticola (strain ATCC 35405 / DSM 14222 / CIP 103919 / JCM 8153 / KCTC 15104): pgk, Phosphoglycerate kinase (P62421; by sequence model)
- Treponema pallidum (strain DSM 117211 / Nichols): pgk, Phosphoglycerate kinase (O83549)
- Treponema pallidum subsp. pallidum (strain SS14): pgk, Phosphoglycerate kinase (B2S3D0; by sequence model)
- Trichlorobacter lovleyi (strain ATCC BAA-1151 / DSM 17278 / SZ) (Geobacter lovleyi): pgk, Phosphoglycerate kinase (B3E9Q7; by sequence model)
- Trichoderma reesei (Filamentous fungus) (Hypocrea jecorina): pgk1, Phosphoglycerate kinase (P14228; by similarity)
- Trichoderma viride (Hypocrea rufa): pgk1, Phosphoglycerate kinase (P24590; by similarity)
- Trichodesmium erythraeum (strain IMS101): pgk, Phosphoglycerate kinase (Q10Z46; by sequence model)
- Trichormus variabilis (strain ATCC 29413 / PCC 7937) (Anabaena variabilis): pgk, Phosphoglycerate kinase (Q3MF40; by sequence model)
- Triticum aestivum (Wheat): Phosphoglycerate kinase, chloroplastic (P12782; by similarity); Phosphoglycerate kinase, cytosolic (P12783; by similarity)
- Tropheryma whipplei (strain TW08/27) (Whipple's bacillus): pgk, Phosphoglycerate kinase (Q83HP8; by sequence model)
- Tropheryma whipplei (strain Twist) (Whipple's bacillus): pgk, Phosphoglycerate kinase (Q83GI2; by sequence model)
- Trypanosoma brucei brucei: Phosphoglycerate kinase, cytosolic (P07377; by similarity); Phosphoglycerate kinase, glycosomal (P07378; by similarity); Phosphoglycerate kinase A (P08891; by similarity); Phosphoglycerate kinase A (P08892; by similarity); Phosphoglycerate kinase, cytosolic (P08893; by similarity)
- Trypanosoma congolense: C1PGK, Phosphoglycerate kinase, cytosolic (P41760; by similarity); 56PGK, Phosphoglycerate kinase, glycosomal (P41762; by similarity)
- Ureaplasma parvum serovar 3 (strain ATCC 700970): pgk, Phosphoglycerate kinase (Q9PQL2)
- Vesicomyosocius okutanii subsp. Calyptogena okutanii (strain HA): pgk, Phosphoglycerate kinase (A5CXU9; by sequence model)
- Vibrio campbellii (strain ATCC BAA-1116): pgk, Phosphoglycerate kinase (A7MTQ1; by sequence model)
- Vibrio cholerae serotype O1 (strain ATCC 39315 / El Tor Inaba N16961): pgk, Phosphoglycerate kinase (P0C6Q3)
- Vibrio cholerae serotype O1 (strain ATCC 39541 / Classical Ogawa 395 / O395): pgk, Phosphoglycerate kinase (A5F9G2)
- Vibrio parahaemolyticus serotype O3:K6 (strain RIMD 2210633): pgk, Phosphoglycerate kinase (Q87LL1; by sequence model)
- Vibrio vulnificus (strain CMCP6): pgk, Phosphoglycerate kinase (Q8DCA0; by sequence model)
- Vibrio vulnificus (strain YJ016): pgk, Phosphoglycerate kinase (Q7MHL1; by sequence model)
- Volvox carteri (Green alga): PGK, Phosphoglycerate kinase, chloroplastic (Q9SBN4; by similarity)
- Wigglesworthia glossinidia brevipalpis: pgk, Phosphoglycerate kinase (Q8D2P9; by sequence model)
- Wolbachia pipientis subsp. Culex pipiens (strain wPip): pgk, Phosphoglycerate kinase (B3CM25; by sequence model)
- Wolbachia pipientis wMel: pgk, Phosphoglycerate kinase (P62422; by sequence model)
- Wolbachia sp. subsp. Brugia malayi (strain TRS): pgk, Phosphoglycerate kinase (Q5GRV2; by sequence model)
- Wolbachia sp. subsp. Drosophila simulans (strain wRi): pgk, Phosphoglycerate kinase (C0R4J5; by sequence model)
- Wolinella succinogenes (strain ATCC 29543 / DSM 1740 / CCUG 13145 / JCM 31913 / LMG 7466 / NCTC 11488 / FDC 602W) (Vibrio succinogenes): pgk, Phosphoglycerate kinase (Q7M9C1; by sequence model)
- Xanthobacter flavus: pgk, Phosphoglycerate kinase (P50314)
- Xanthobacter versatilis: pgk, Phosphoglycerate kinase (A7IJW3; by sequence model)
- Xanthomonas campestris pv. campestris (strain 8004): pgk, Phosphoglycerate kinase (Q4UY23; by sequence model)
- Xanthomonas campestris pv. campestris (strain ATCC 33913 / DSM 3586 / NCPPB 528 / LMG 568 / P 25): pgk, Phosphoglycerate kinase (Q8P5Z4; by sequence model)
- Xanthomonas campestris pv. campestris (strain B100): pgk, Phosphoglycerate kinase (B0RPF1; by sequence model)
- Xanthomonas citri pv. citri (strain 306): pgk, Phosphoglycerate kinase (Q8PHB2; by sequence model)
- Xanthomonas euvesicatoria pv. vesicatoria (strain 85-10) (Xanthomonas campestris pv. vesicatoria): pgk, Phosphoglycerate kinase (Q3BPW7; by sequence model)
- Xanthomonas oryzae pv. oryzae (strain KACC10331 / KXO85): pgk, Phosphoglycerate kinase (Q5GXA2; by sequence model)
- Xanthomonas oryzae pv. oryzae (strain MAFF 311018): pgk, Phosphoglycerate kinase (Q2P0F7; by sequence model)
- Xanthomonas oryzae pv. oryzae (strain PXO99A): pgk, Phosphoglycerate kinase (B2SI21; by sequence model)
- Xylella fastidiosa (strain 9a5c): pgk, Phosphoglycerate kinase (Q9PF55; by sequence model)
- Xylella fastidiosa (strain Temecula1 / ATCC 700964): pgk, Phosphoglycerate kinase (Q87AH8; by sequence model)
- Yarrowia lipolytica (strain CLIB 122 / E 150) (Yeast) (Candida lipolytica): PGK1, Phosphoglycerate kinase (P29407; by similarity)
- Yersinia enterocolitica serotype O:8 / biotype 1B (strain NCTC 13174 / 8081): pgk, Phosphoglycerate kinase (A1JPR0; by sequence model)
- Yersinia pestis: pgk, Phosphoglycerate kinase (Q8ZHH3; by sequence model)
- Yersinia pestis (strain Pestoides F): pgk, Phosphoglycerate kinase (A4TI90; by sequence model)
- Yersinia pestis bv. Antiqua (strain Angola): pgk, Phosphoglycerate kinase (A9R4J2; by sequence model)
- Yersinia pestis bv. Antiqua (strain Antiqua): pgk, Phosphoglycerate kinase (Q1CB61; by sequence model)
- Yersinia pestis bv. Antiqua (strain Nepal516): pgk, Phosphoglycerate kinase (Q1CEY3; by sequence model)
- Yersinia pseudotuberculosis serotype I (strain IP32953): pgk, Phosphoglycerate kinase (Q666Q1; by sequence model)
- Yersinia pseudotuberculosis serotype IB (strain PB1/+): pgk, Phosphoglycerate kinase (B2K0S0; by sequence model)
- Yersinia pseudotuberculosis serotype O:1b (strain IP 31758): pgk, Phosphoglycerate kinase (A7FF05; by sequence model)
- Yersinia pseudotuberculosis serotype O:3 (strain YPIII): pgk, Phosphoglycerate kinase (B1JNR1; by sequence model)
- Zymomonas mobilis subsp. mobilis (strain ATCC 31821 / ZM4 / CP4): pgk, Phosphoglycerate kinase (P09404)

Literature: PMID:33234025, PMID:13117871, PMID:13960866, PMID:14490315
